Regulator: ATP8A1-CDC50A P4-ATPase complex
Type: complex
Organism: Homo sapiens
Identifier: SIGNOR-C669
Members: TMEM30A, ATP8A1

Targets:
- ATP8A1-CDC50A P4-ATPase complex (complex) up-regulates Phospholipid_translocation (phenotype) (indirect). PMID 30509129